Organism: Homo sapiens
Category: Protein

Proteins
NAD-dependent protein deacetylase sirtuin-1 (SIRT1, Q96EB6); Cellular tumor antigen p53 (TP53, P04637); Forkhead box protein O3 (FOXO3, O43524); Retinoic acid receptor RXR-alpha (RXRA, P19793); Retinoic acid receptor RXR-beta (RXRB, P28702); Retinoic acid receptor RXR-gamma (RXRG, P48443); Peroxisome proliferator-activated receptor gamma coactivator 1-alpha (PPARGC1A, Q9UBK2); Nuclear receptor ROR-alpha (RORA, P35398)

References
PMID 21349442

Pathway: Sirtuin pathway with Alzheimer's (PW124520)